EC 2.7.7.14: ethanolamine-phosphate cytidylyltransferase (BRENDA) (part 2 of 2)
Reaction: CTP + Ethanolamine phosphate = diphosphate + CDP-ethanolamine

Pavlovic, Z.; Bakovic, M. Regulation of phosphatidylethanolamine homeostasis - the critical role of CTP:phosphoethanolamine cytidylyltransferase (Pcyt2) (2013), Int. J. Mol. Sci., 14, 2529-2550.
Organisms: Homo sapiens, Rattus norvegicus, Rattus norvegicus Wistar, Mus musculus, Mus musculus C57BL/6, Plasmodium berghei, Saccharomyces cerevisiae, Trypanosoma brucei
Names used: CTP:phosphoethanolamine cytidylyltransferase [Mus musculus, Homo sapiens, Rattus norvegicus, Saccharomyces cerevisiae, Trypanosoma brucei, Plasmodium berghei]; Pcyt2 [Mus musculus, Homo sapiens, Rattus norvegicus, Saccharomyces cerevisiae, Trypanosoma brucei, Plasmodium berghei]

Tian, S.; Ohtsuka, J.; Wang, S.; Nagata, K.; Tanokura, M.; Ohta, A.; Horiuchi, H.; Fukuda, R. Human CTP:phosphoethanolamine cytidylyltransferase: enzymatic properties and unequal catalytic roles of CTP-binding motifs in two cytidylyltransferase domains (2014), Biochem. Biophys. Res. Commun., 449, 26-31.
Organisms: Homo sapiens
Protein: PCYT2 (Q99447)
Substrates and products: CTP + ethanolamine phosphate -> CDP-ethanolamine + diphosphate; catalytic reaction of ECT obeys Michaelis-Menten kinetics with respect to both CTP and phosphoethanolamine
Metals and ions: Mg2+ (required); Mn2+ (may partly substitute for Mg2+)
KM: 0.042 mM for CTP (mutant H229A, pH 7.7, 37°C); 0.048 mM for CTP (wild-type, pH 7.7, 37°C); 0.074 mM for CTP (mutant H38A, pH 7.7, 37°C); 0.111 mM for CTP (mutant H226A, pH 7.7, 37°C); 0.179 mM for Ethanolamine phosphate (wild-type, pH 7.7, 37°C); 0.275 mM for Ethanolamine phosphate (mutant H226A, pH 7.7, 37°C); 0.301 mM for Ethanolamine phosphate (mutant H229A, pH 7.7, 37°C); 0.88 mM for Ethanolamine phosphate (mutant H38A, pH 7.7, 37°C)
kcat: 0.015 s-1 for CTP (mutant H38A, pH 7.7, 37°C); 0.016 s-1 for Ethanolamine phosphate (mutant H38A, pH 7.7, 37°C); 0.19 s-1 for CTP (mutant H226A, pH 7.7, 37°C); 0.2 s-1 for CTP (mutant H229A, pH 7.7, 37°C); 0.23 s-1 for Ethanolamine phosphate (mutant H226A, pH 7.7, 37°C); 0.25 s-1 for CTP (wild-type, pH 7.7, 37°C); 0.25 s-1 for Ethanolamine phosphate (wild-type, pH 7.7, 37°C); 0.26 s-1 for Ethanolamine phosphate (mutant H229A, pH 7.7, 37°C)
Function: physiological function (enzyme is composed of two tandem cytidylyltransferase domains. The histidines, especially the first histidine, in the CTP-binding motif HxGH in the N-terminal CT domain are critical for its catalytic activity in vitro, while those in the C-terminal CT domain are not. Overexpression of the wild-type mutants containing amino acid substitutions in the HxGH motif in the C-terminal CT domain suppresses the growth defect of the Saccharomyces cerevisiae mutant of ECT1 in the absence of a phosphatidylethanolamine supply via the decarboxylation of phosphatidylserine, but overexpression of ECT mutants of the N-terminal CT domain does not)
Variants: H226A (mutation in histidine residue in the HxGH motif of the C-terminal CT domain. Decrease in activity); H229A (mutation in histidine residue in the HxGH motif of the N-terminal CT domain. Activity similar to wild-type activity); H35A (mutation in histidine residue in the HxGH motif of the N-terminal CT domain. Complete loss of activity); H38A (mutation in histidine residue in the HxGH motif of the N-terminal CT domain. Strong decrease in activity)
pH range: 7.2-9
Temperature optimum: 37 °C
Names used: ECT; Pcyt2

Ando, H.; Aoyama, C.; Horibata, Y.; Satou, M.; Mitsuhashi, S.; Itoh, M.; Hosaka, K.; Sugimoto, H. Transcriptional suppression of CTP:phosphoethanolamine cytidylyltransferase by 25-hydroxycholesterol is mediated by nuclear factor-Y and Yin Yang 1 (2015), Biochem. J., 471, 369-379.
Organisms: Mus musculus
Expression: the important element for transcriptional control of Pcyt2 by 25-HC resides between -56 and -36 in NIH 3T3 cells. Nuclear factor-Y binds at C(-37)CAAT(-41) and Yin Yang1 binds at C(-42)AT(-40) in the Pcyt2 promoter. Nuclear factor-Y is involved in the inhibitory effects of 25-hydroxycholesterol on Pcyt2 transcription
Source tissue: NIH-3T3 cell

Pavlovic, Z.; Singh, R.K.; Bakovic, M. A novel murine CTP:phosphoethanolamine cytidylyltransferase splice variant is a post-translational repressor and an indicator that both cytidylyltransferase domains are required for activity (2014), Gene, 543, 58-68.
Organisms: Mus musculus
Protein: Q540F5
Function: physiological function (mouse isoform Pcyt2 can be spliced at introns 7 and 8 to produce a unique isoform, Pcyt2gamma, in which the second cytidylyltransferase domain at the C-terminus becomes deleted. Pcyt2gamma is ubiquitously expressed in embryonic and adult mouse tissues, and is the most abundant in the kidney, skeletal muscle and testis. Pcyt2gamma splicing mechanism dominates over splice variant Pcyt2beta exon-skipping mechanism in most examined tissues. Pcyt2gamma maintains the N-terminal cytidylyltransferase domain, but the lack of the C-terminal cytidylyltransferase domain causes a complete loss of catalytic activity. Pcyt2gamma interacts with the active isoform, splice variant Pcyt2alpha, and significantly reduces Pcyt2alpha homodimerization and activity)
Source tissue: kidney (splice variant Pcyt2gamma); splice variant Pcyt2gamma is ubiquitously expressed in embryonic and adult mouse tissues, and is the most abundant in the kidney, skeletal muscle and testis; skeletal muscle (splice variant Pcyt2gamma); testis (splice variant Pcyt2gamma)
Variants: H244A (inactive C-domain mutant, presence of the mutant reduces splice variant Pcyt2alpha homodimerization and activity); H244Y (inactive C-domain mutant, presence of the mutant reduces splice variant Pcyt2alpha homodimerization and activity); H35A (inactive N-domain mutant, presence of the mutant reduces splice variant Pcyt2alpha homodimerization and activity); H35Y (inactive N-domain mutant, presence of the mutant reduces splice variant Pcyt2alpha homodimerization and activity)
Names used: Pcyt2

Pavlovic, Z.; Zhu, L.; Pereira, L.; Singh, R.; Cornel, R.; Bakovic, M. Isoform-specific and protein kinase C-mediated regulation of CTP:phosphoethanolamine cytidylyltransferase phosphorylation (2014), J. Biol. Chem., 289, 9053-9064.
Organisms: Homo sapiens
Protein: PCYT2 (Q99447)
Source tissue: MCF-7 cell
Post-translational modification: phosphoprotein (splice variant Pcyt2beta is specifically phosphorylated at the end of the first cytidylyltransferase domain. Splice variant Pcyt2alpha is phosphorylated within the alpha-specific motif that is spliced out in Pcyt2beta and on two protein kinase C consensus serine residues, Ser215 and Ser223. Single and double mutations of protein kinase C consensus sites reduce Pcyt2alpha phosphorylation, activity, and phosphatidylethanolamine synthesis by 50-90%. The phosphorylation and activity of endogenous Pcyt2 are dramatically increased with phorbol esters and reduced by specific protein kinase C inhibitors. In vitro translated Pcyt2 is phosphorylated by protein kinase Calpha, protein kinase CbetaI, and protein kinase CbetaII. The phosphorylated sites cluster within and flanking the central linker region that connects the two catalytic domains and is a regulatory segment not present in other cytidylyltransferases)

Susila, H.; Nasim, Z.; Gawarecka, K.; Jung, J.Y.; Jin, S.; Youn, G.; Ahn, J.H. Phosphorylethanolamine cytidyltransferase 1 modulates flowering in a florigen-independent manner by regulating SVP (2020), Development, 148, dev193870 .
Organisms: Arabidopsis thaliana
Protein: PECT1 (Q9ZVI9)
Function: malfunction (knockdown of PECT1 by artificial microRNA in the SAM ( pFD::amiR-PECT1) accelerated flowering under inductive and even non-inductive conditions, in which FT transcription is almost absent, and in ft-10 twin sister of ft-1 double mutants under both conditions); metabolism (the enzyme regulates phosphatidylethanolamine biosynthesis and controls the phosphatidylethanolamine:phosphatidylcholine ratio); physiological function (PECT1 affects flowering by regulating SHORT VEGETATIVE PHASE (SVP) and GIBBERELLIN 20 OXIDASE 2)
Names used: PECT1

Ando, H.; Horibata, Y.; Aoyama, C.; Shimizu, H.; Shinohara, Y.; Yamashita, S.; Sugimoto, H. Side-chain oxysterols suppress the transcription of CTP phosphoethanolamine cytidylyltransferase and 3-hydroxy-3-methylglutaryl-CoA reductase by inhibiting the interaction of p300 and NF-Y, and H3K27 acetylation (2019), J. Steroid Biochem. Mol. Biol., 195, 105482 .
Organisms: Homo sapiens, Mus musculus
Protein: PCYT2 (Q99447) [Homo sapiens]; Pcyt2 (Q922E4) [Mus musculus]
Function: metabolism (rate-limiting enzyme in mammalian phosphatidylethanolamine biosynthesis) [Mus musculus, Homo sapiens]
Expression: down-regulated (increased Pcyt2 mRNA levels after serum starvation are suppressed by 25-hydroxycholesterol. The suppressive effect of 25-hydroxycholesterol on mRNA transcription is ameliorated by trichostatin A. Anacardic acid, 25-hydroxycholesterol and 24(S)-hydroxycholesterol suppress the transcription by inhibiting H3K27 acetylation in the promoter. 27-Hydroxycholesterol, 22(S)-hydroxycholesterol and 22(R)-hydroxycholesterol suppress the transcription) [Mus musculus, Homo sapiens]; up-regulated (increased Pcyt2 mRNA levels after serum starvation) [Mus musculus, Homo sapiens]
Source tissue: HeLa cell [Homo sapiens]; Hepa-1 cell [Mus musculus]; NIH-3T3 cell [Mus musculus]
Names used: CTP:phosphoethanolamine cytidylyltransferase [Mus musculus, Homo sapiens]; Pcyt2 [Mus musculus, Homo sapiens]